ADRA2B
Type: protein
Organism: Homo sapiens
Identifier: P18089
Protein name: Alpha-2B adrenergic receptor

Curated causal relations that act on it:
- (R)-noradrenaline (small molecule) up-regulates the activity of ADRA2B by chemical activation.
  Evidence (PMID 31160049; Homo sapiens, HEK-293A cell; Ligand-GPCR dataset): Here we systematically quantified ligand-induced interactions between 148 GPCRs and all 11 unique G alpha subunit C-termini. For each receptor, we probed chimeric G alpha subunit activation via a transforming growth factor-alpha (TGF alpha) shedding response in HEK293 cells lacking endogenous Gq/11- and G12/13- signaling.   We defined positive coupling if any member of the subfamily scored LogRAi ≥ -1 and negative coupling if all of the members scored LogRAi < -1 (Figure 3A-B). ROC analysis gives AUC = 0.78 (Figure S4A) when considering high-confidence known coupling data and suggested a threshold of LogRAi ≥ -1.0 for defining true couplings.   The score associated to this interaction has a LogRAi ≥ -1.0.
  Evidence (PMID 9605427; Homo sapiens, HEK-293 cell): AR agonists stimulated binding of [35S]GTPgS to HEK 293 cell membranes containing the human a2a, a2b, or a2c ARs (Fig. 6). EPI and NE were full agonists; clonidine and oxymetazoline were partial agonists, while antagonists (e.g. rauwolscine, 5 mM) did not stimulate [35S]GTPgS incorporation (Table 3). Although a few agonists showed a great deal of selectivity for a single receptor subtype, the rank order of agonist potency for selected compounds at the human receptors (Table 3) was: a2a: Dexmedetomidine . guanabenz . UK-14304 .clonidine . ST-91 . NE a2b: Dexmedetomidine . clonidine . guanabenz . NE .ST-91 . UK-14304 a2c: Dexmedetomidine . NE . UK-14304 . ST-91 $ clonidine .. guanabenz
- Guanabenz (chemical) up-regulates the activity of ADRA2B by chemical activation.
  Evidence (PMID 9605427; Homo sapiens, HEK-293 cell): AR agonists stimulated binding of [35S]GTPgS to HEK 293 cell membranes containing the human a2a, a2b, or a2c ARs (Fig. 6). EPI and NE were full agonists; clonidine and oxymetazoline were partial agonists, while antagonists (e.g. rauwolscine, 5 mM) did not stimulate [35S]GTPgS incorporation (Table 3). Although a few agonists showed a great deal of selectivity for a single receptor subtype, the rank order of agonist potency for selected compounds at the human receptors (Table 3) was: a2a: Dexmedetomidine . guanabenz . UK-14304 .clonidine . ST-91 . NE a2b: Dexmedetomidine . clonidine . guanabenz . NE .ST-91 . UK-14304 a2c: Dexmedetomidine . NE . UK-14304 . ST-91 $ clonidine .. guanabenz
- Guanfacine (chemical) up-regulates the activity of ADRA2B by chemical activation.
  Evidence (PMID 9605427; Homo sapiens, HEK-293 cell): AR agonists stimulated binding of [35S]GTPgS to HEK 293 cell membranes containing the human a2a, a2b, or a2c ARs (Fig. 6). EPI and NE were full agonists; clonidine and oxymetazoline were partial agonists, while antagonists (e.g. rauwolscine, 5 mM) did not stimulate [35S]GTPgS incorporation (Table 3). Although a few agonists showed a great deal of selectivity for a single receptor subtype, the rank order of agonist potency for selected compounds at the human receptors (Table 3) was: a2a: Dexmedetomidine . guanabenz . UK-14304 .clonidine . ST-91 . NE a2b: Dexmedetomidine . clonidine . guanabenz . NE .ST-91 . UK-14304 a2c: Dexmedetomidine . NE . UK-14304 . ST-91 $ clonidine .. guanabenz
- N-(2,6-dimethylphenyl)-5,6-dihydro-4H-1,3-thiazin-2-amine (chemical) up-regulates the activity of ADRA2B by chemical activation.
  Evidence (PMID 9605427; Homo sapiens, HEK-293 cell): AR agonists stimulated binding of [35S]GTPgS to HEK 293 cell membranes containing the human a2a, a2b, or a2c ARs (Fig. 6). EPI and NE were full agonists; clonidine and oxymetazoline were partial agonists, while antagonists (e.g. rauwolscine, 5 mM) did not stimulate [35S]GTPgS incorporation (Table 3). Although a few agonists showed a great deal of selectivity for a single receptor subtype, the rank order of agonist potency for selected compounds at the human receptors (Table 3) was: a2a: Dexmedetomidine . guanabenz . UK-14304 .clonidine . ST-91 . NE a2b: Dexmedetomidine . clonidine . guanabenz . NE .ST-91 . UK-14304 a2c: Dexmedetomidine . NE . UK-14304 . ST-91 $ clonidine .. guanabenz
- brimonidine (chemical) up-regulates the activity of ADRA2B by chemical activation.
  Evidence (PMID 9605427; Homo sapiens): AR agonists stimulated binding of [35S]GTPgS to HEK 293 cell membranes containing the human a2a, a2b, or a2c ARs (Fig. 6). EPI and NE were full agonists; clonidine and oxymetazoline were partial agonists, while antagonists (e.g. rauwolscine, 5 mM) did not stimulate [35S]GTPgS incorporation (Table 3). Although a few agonists showed a great deal of selectivity for a single receptor subtype, the rank order of agonist potency for selected compounds at the human receptors (Table 3) was: a2a: Dexmedetomidine . guanabenz . UK-14304 .clonidine . ST-91 . NE a2b: Dexmedetomidine . clonidine . guanabenz . NE .ST-91 . UK-14304 a2c: Dexmedetomidine . NE . UK-14304 . ST-91 $ clonidine .. guanabenz
- clonidine (chemical) up-regulates the activity of ADRA2B by chemical activation.
  Evidence (PMID 9605427; Homo sapiens, HEK-293 cell): AR agonists stimulated binding of [35S]GTPgS to HEK 293 cell membranes containing the human a2a, a2b, or a2c ARs (Fig. 6). EPI and NE were full agonists; clonidine and oxymetazoline were partial agonists, while antagonists (e.g. rauwolscine, 5 mM) did not stimulate [35S]GTPgS incorporation (Table 3). Although a few agonists showed a great deal of selectivity for a single receptor subtype, the rank order of agonist potency for selected compounds at the human receptors (Table 3) was: a2a: Dexmedetomidine . guanabenz . UK-14304 .clonidine . ST-91 . NE a2b: Dexmedetomidine . clonidine . guanabenz . NE .ST-91 . UK-14304 a2c: Dexmedetomidine . NE . UK-14304 . ST-91 $ clonidine .. guanabenz
- dexmedetomidine (chemical) up-regulates the activity of ADRA2B by chemical activation.
  Evidence (PMID 9605427; Homo sapiens, HEK-293 cell): AR agonists stimulated binding of [35S]GTPgS to HEK 293 cell membranes containing the human a2a, a2b, or a2c ARs (Fig. 6). EPI and NE were full agonists; clonidine and oxymetazoline were partial agonists, while antagonists (e.g. rauwolscine, 5 mM) did not stimulate [35S]GTPgS incorporation (Table 3). Although a few agonists showed a great deal of selectivity for a single receptor subtype, the rank order of agonist potency for selected compounds at the human receptors (Table 3) was: a2a: Dexmedetomidine . guanabenz . UK-14304 .clonidine . ST-91 . NE a2b: Dexmedetomidine . clonidine . guanabenz . NE .ST-91 . UK-14304 a2c: Dexmedetomidine . NE . UK-14304 . ST-91 $ clonidine .. guanabenz
- lofexidine (chemical) up-regulates the activity of ADRA2B by chemical activation.
  Evidence (PMID 22341244; Cricetulus longicaudatus, CHO cell): Lofexidine was selected because its scaffold is similar to that of the imidazolines of the present study and, as emerged from our functional study (Table 2), it displayed significant α2A- and α2C-AR agonism.
- oxymetazoline (chemical) up-regulates the activity of ADRA2B by chemical activation.
  Evidence (PMID 9605427; Homo sapiens, HEK-293 cell): AR agonists stimulated binding of [35S]GTPgS to HEK 293 cell membranes containing the human a2a, a2b, or a2c ARs (Fig. 6). EPI and NE were full agonists; clonidine and oxymetazoline were partial agonists, while antagonists (e.g. rauwolscine, 5 mM) did not stimulate [35S]GTPgS incorporation (Table 3). Although a few agonists showed a great deal of selectivity for a single receptor subtype, the rank order of agonist potency for selected compounds at the human receptors (Table 3) was: a2a: Dexmedetomidine . guanabenz . UK-14304 .clonidine . ST-91 . NE a2b: Dexmedetomidine . clonidine . guanabenz . NE .ST-91 . UK-14304 a2c: Dexmedetomidine . NE . UK-14304 . ST-91 $ clonidine .. guanabenz
- tolazoline (chemical) down-regulates the activity of ADRA2B by chemical inhibition.
  Evidence (PMID 9605427; Homo sapiens): AR agonists stimulated binding of [35S]GTPgS to HEK 293 cell membranes containing the human a2a, a2b, or a2c ARs (Fig. 6). EPI and NE were full agonists; clonidine and oxymetazoline were partial agonists, while antagonists (e.g. rauwolscine, 5 mM) did not stimulate [35S]GTPgS incorporation (Table 3). Although a few agonists showed a great deal of selectivity for a single receptor subtype, the rank order of agonist potency for selected compounds at the human receptors (Table 3) was: a2a: Dexmedetomidine . guanabenz . UK-14304 .clonidine . ST-91 . NE a2b: Dexmedetomidine . clonidine . guanabenz . NE .ST-91 . UK-14304 a2c: Dexmedetomidine . NE . UK-14304 . ST-91 $ clonidine .. guanabenz
- zotepine (chemical) down-regulates the activity of ADRA2B by chemical inhibition.
  Evidence (PMID 8935801; Rattus norvegicus): Risperidone and its active metabolite 9-OH-risperidone were compared to reference antipsychotic drugs (haloperidol, pipamperone, fluspirilene, clozapine, zotepine) and compounds under development (olanzapine, seroquel, sertindole, ORG-5222, ziprasidone) for in vitro binding to neurotransmitter receptors in brain tissue and on membranes of recombinant cells expressing cloned human receptors and for in vivo occupancy of neurotransmitter receptors in rat and guinea-pig brain following acute treatment (2 h., s.c.). The binding affinities of the compounds for various neurotransmitter receptors were measured using membrane preparations of animal brain regions and of recombinant cells expressing cloned, mostly human receptors. Receptors, tissues and cells are indicated in Table I; results are shown in Table 4A-B.